Plasma membrane and brain dysfunction of the old: Do we age from our membranes?
Plasma membrane and brain dysfunction of the old: Do we age from our membranes?. Mauricio G. Martín, et al. Front Cell Dev Biol. 2022;10:1031007. PMC9582647, F1

Proposed mechanisms for membrane triggered aging in neurons and hypothalamus. Changes in lipid composition give raise to an “old membrane”. In hippocampal neurons, this old lipid context favors receptor subunit interaction and ligand independent activation of TrkB and Insulin receptors. Constitutive activation of these receptors greatly increases the activity of the PI3K/Akt pathway. Enhanced PI3K will have multiple consequences in old cells: 1) phosphorylation of IRS-1 favors a feedback inhibition of IR signaling, leading to insulin resistance. 2) In neuronal cells, insulin resistance also leads to impaired insulin-triggered memory formation. 3) Akt inhibits GSK3b activity and impairs the AMPA receptor endocytosis required for proper synaptic plasticity. 4) Overactivation of mTOR by PI3K leads to impaired autophagy which, in old individuals, contributes to trigger inflammation and aging. 5) Increased PI3K in the hypothalamus appears to activate NF-kB, leading to microinflammation and decreased secretion of gonadotrophin releasing hormone (GnRH), which is a main determinant for aging. 6) decreased ω-3 PUFAs in old cells or impaired function of G protein-coupled receptor GPR120 would both contribute to trigger proinflammatory signals through overactivation of TLR4. 7) Enhanced PI3K activity in the hypothalamus may impair leptin signaling via Socs3, leading to aging-associated obesity. 8) Stress-induced levels of cortisol would increase AKT signalling. 9) The inflammatory context reached by PI3K overactivation will result in the synthesis of proinflammatory cytokines as IL1β, which further contributes to activate PI3K as part of a positive pro-aging loop. 10) Impaired response of the NMDAR-CaMKII pathway due to lipid alterations will alter the pattern of MeCP2 phosphorylation in old neurons leading to changes in the genome structure.

Text mining of the figure suggests these Homo sapiens genes: IL1B, IL1R1, MTOR, IRS1, SOCS3, GSK3B, TLR4, MECP2
